FoxO factors in endothelial cells
Forkhead Transcription Factors and Cardiovascular Biology. Kyriakos N. Papanicolaou, et al. Circ Res. ;102(1):16-31. PMC2752022, F2

The role of FoxO factors in endothelial cells. Left panel, FoxO nuclear localization can be conferred by incubating ECs in low serum media or by inhibiting PI3K/Akt signaling. Nuclear localization of FoxO has been frequently recapitulated in cultured ECs by means of ectopic expression of a mutant FoxO isoform mutated at the 3 conserved Akt sites (FoxO-TM). On nuclear localization, FoxO can activate or repress the transcription of several target genes as illustrated at the bottom. The overall effect of FoxO activation in ECs is a suppression of angiogenesis. Right panel, The classical route for FoxO nuclear exclusion involves shear stress or the stimulation of the PI3K/Akt pathway by different agonists. FoxO gene-targeting in mice has been also used to dissect their functions in vivo. FoxO inhibition is generally associated with angiogenesis. The generic term FoxO is used to describe properties identified in 1 or more of FoxO1, FoxO3, and FoxO4. See the text for details on isoform specific properties of the FoxO factors or the paradoxical synergism between FoxO and VEGF signaling. TM-FoxO indicates triple mutant FoxO; dn-Akt, dominant negative Akt; MnSOD, manganese superoxide dismutase; TRAIL, TNF-α related apoptosis-inducing ligand; Ang-2, angiopoietin-2; VCAM-1, vascular cell adhesion molecule-1; Hsp70, heat shock protein-70; FLIP, FLICE inhibitory protein; siRNA, small interfering RNA; VEGF, vascular endothelial growth factor; Ang-1, angiopoietin-1, EET, 11, 12-epoxyeicosatrienoic acid; eNOS, endothelial nitric oxide synthase; Pbx, pre-B cell acute leukemia homeobox gene; HMG-CoA-R, 3-hydroxyl 3-methylglutaryl-coenzyme A reductase.

Possible Homo sapiens genes, matched automatically to the figure's text: VCAM1, PBX1, CCND1
